Candidate Homo sapiens genes, from OCR of the figure and alias matching: CASP12, EGF, AR, ERBB2

Caption: Adaptation mechanisms of largemouth bass in respond to water temperature variations. Gill, protein processing in endoplasmic reticulum, apoptosis and necroptosis signalling pathways were displayed at heat stress treatment, ECM-receptor interaction, focal adhesion and ErbB signalling pathways were displayed at heat stress recovery. Brain, toll-like receptor and DNA replication signalling pathways were displayed at heat stress treatment, PPAR signalling pathway and cell cycle were displayed at heat stress recovery. Liver, steroid biosynthesis and retinol metabolism were displayed at heat stress treatment, endocytosis and ECM-receptor interaction were displayed at heat stress recovery. Red colors indicate up-regulation of DEGs/DEPs
Paper: Multiomics profiling reveals the adaptive responses of largemouth bass to high temperature stress. Wenzhi Guan, et al. Genome Biol. 2026;27(NA). PMC12911189, F7
Pathway figure: Adaptation mechanisms of largemouth bass in respond to water temperature variations
